The Metabolism of Zinc and Manganese Ions in Human Cancerogenesis
The Role of the Metabolism of Zinc and Manganese Ions in Human Cancerogenesis. Julian Markovich Rozenberg, et al. Biomedicines. 2022 May;10(5):1072. PMC9139143, F5

cGAS-STING signaling pathway is activated by both Mn2+ and Zn2+. Mn2+ is required for efficient DNA sensing, cGAMP synthesis and cGAMP-STING complex formation [], whereas Zn2+ is required for cGAMP folding and liquid-phase separation of cGAMP-DNA complexes [,,]. Mn2+ potentiates cGAS-STING anti-tumor response, stimulating dendritic cell and macrophage maturation, NK cell activation, antigen presentation and CD8 cell differentiation []. As a result, Mn2+ enhances efficiency of therapeutic antibodies [].

Automatic matches of the figure's words to Homo sapiens gene names (unchecked): CGAS, PDCD1, RPL17, APP, SUCLA2, CD8A, CD8B
